Type: small molecule
Organism: Homo sapiens

Curated causal relations that act on it:
1. GNAS (Guanine nucleotide-binding protein G(s) subunit alpha isoforms short) up-regulates the quantity of [this small molecule] (indirect).
  Evidence (PMID 12145344; Homo sapiens): HETEROTRIMERIC G PROTEINS are essential for cell signaling throughout the body. The stimulatory G protein, Gs, couples activation of a host of different transmembrane receptors to adenylyl cyclase stimulation, leading to intracellular generation of cAMP
2. ADCY1 (Adenylate cyclase type 1) up-regulates [this small molecule] by chemical modification.
  Evidence (PMID 17251915; Homo sapiens): Typically Gas stimulates adenylyl cyclase and increases levels of cyclic amp (camp), whereas galfai inhibits adenylyl cyclase and lowers camp levels, and members of the galfaq family bind to and activate phospholipase c (plc), which cleaves phosphatidylinositol bisphosphate (pip2) into diacylglycerol and inositol triphosphate (ip3). The gbeta subunits and ggamma subunits function as a dimer to activate many molecules, including phospholipases, ion channels and lipid kinases.
  Evidence (PMID 22863277; Homo sapiens): To further explore the role of camp signaling in the hippo pathway, we treated cells with forskolin, an activator of adenylyl cyclase that results in cAMP production.
3. ADCY1 (Adenylate cyclase type 1) up-regulates the quantity of [this small molecule] by chemical modification.
  Evidence (PMID 15385642; Homo sapiens): Adenylyl cyclases (AC), a family of enzymes that catalyze the synthesis of cyclic AMP, are critical regulators of cellular functions.
4. ADCY10 (Adenylate cyclase type 10) up-regulates the quantity of [this small molecule] by chemical modification.
  Evidence (PMID 15385642; Homo sapiens): Adenylyl cyclases (AC), a family of enzymes that catalyze the synthesis of cyclic AMP, are critical regulators of cellular functions.
5. ADCY2 (Adenylate cyclase type 2) up-regulates the quantity of [this small molecule] by chemical modification.
  Evidence (PMID 15385642; Homo sapiens): Adenylyl cyclases (AC), a family of enzymes that catalyze the synthesis of cyclic AMP, are critical regulators of cellular functions.
6. ADCY3 (Adenylate cyclase type 3) up-regulates the quantity of [this small molecule] by chemical modification.
  Evidence (PMID 15385642; Homo sapiens): Adenylyl cyclases (AC), a family of enzymes that catalyze the synthesis of cyclic AMP, are critical regulators of cellular functions.
7. ADCY4 (Adenylate cyclase type 4) up-regulates the quantity of [this small molecule] by chemical modification.
  Evidence (PMID 15385642; Homo sapiens): Adenylyl cyclases (AC), a family of enzymes that catalyze the synthesis of cyclic AMP, are critical regulators of cellular functions.
8. ADCY5 (Adenylate cyclase type 5) up-regulates the quantity of [this small molecule] by chemical modification.
  Evidence (PMID 15385642; Homo sapiens): Adenylyl cyclases (AC), a family of enzymes that catalyze the synthesis of cyclic AMP, are critical regulators of cellular functions.
9. ADCY6 (Adenylate cyclase type 6) up-regulates the quantity of [this small molecule] by chemical modification.
  Evidence (PMID 15385642; Homo sapiens): Adenylyl cyclases (AC), a family of enzymes that catalyze the synthesis of cyclic AMP, are critical regulators of cellular functions.
10. ADCY7 (Adenylate cyclase type 7) up-regulates the quantity of [this small molecule] by chemical modification.
  Evidence (PMID 15385642; Homo sapiens): Adenylyl cyclases (AC), a family of enzymes that catalyze the synthesis of cyclic AMP, are critical regulators of cellular functions.
11. ADCY8 (Adenylate cyclase type 8) up-regulates the quantity of [this small molecule] by chemical modification.
  Evidence (PMID 15385642; Homo sapiens): Adenylyl cyclases (AC), a family of enzymes that catalyze the synthesis of cyclic AMP, are critical regulators of cellular functions.
12. ADCY9 (Adenylate cyclase type 9) up-regulates the quantity of [this small molecule] by chemical modification.
  Evidence (PMID 15385642; Homo sapiens): Adenylyl cyclases (AC), a family of enzymes that catalyze the synthesis of cyclic AMP, are critical regulators of cellular functions.
13. Adenylate_cyclase (protein family: ADCY6, ADCY3, ADCY9, ADCY5, ADCY8, ADCY7, ADCY2, ADCY1, ADCY4, ADCY10) up-regulates the quantity of [this small molecule] by chemical modification.
  Evidence (PMID 11376933; Homo sapiens): To date, ten different mammalian isoforms of adenylyl cyclase (AC) have been cloned and characterized. Each isoform has its own distinct tissue distribution and regulatory properties, providing possibilities for different cells to respond diversely to similar stimuli. The product of the enzymatic reaction catalyzed by ACs, cyclic AMP (cAMP) has been shown to play a crucial role for a variety of fundamental physiological cell functions ranging from cell growth and differentiation, to transcriptional regulation and apoptosis.
14. ATP (small molecule) up-regulates the quantity of [this small molecule] as its precursor.
  Evidence (PMID 11376933; Homo sapiens): To date, ten different mammalian isoforms of adenylyl cyclase (AC) have been cloned and characterized. Each isoform has its own distinct tissue distribution and regulatory properties, providing possibilities for different cells to respond diversely to similar stimuli. The product of the enzymatic reaction catalyzed by ACs, cyclic AMP (cAMP) has been shown to play a crucial role for a variety of fundamental physiological cell functions ranging from cell growth and differentiation, to transcriptional regulation and apoptosis.
15. GNAI1 (Guanine nucleotide-binding protein G(i) subunit alpha-1) down-regulates [this small molecule] (indirect).
  Evidence (PMID 23994464; Homo sapiens): The G alpha I subunit inhibits adenylyl cyclase activity and therefore reduces cytoplasmic cAMP levels
16. ENPP1 (Ectonucleotide pyrophosphatase/phosphodiesterase family member 1) down-regulates the quantity of [this small molecule] by chemical modification.
  Evidence (PMID 20923972): Phosphodiesterases Catalyze Hydrolysis of cAMP-bound to Regulatory Subunit of Protein Kinase A and Mediate Signal Termination
17. PDE1A (Dual specificity calcium/calmodulin-dependent 3',5'-cyclic nucleotide phosphodiesterase 1A) down-regulates the quantity of [this small molecule] by chemical modification.
  Evidence (PMID 22014080; Homo sapiens): PDE1A and PDE1B preferentially hydrolyse cGMP, whereas PDE1C hydrolyses cAMP and cGMP with similar Km values
18. PDE1C (Dual specificity calcium/calmodulin-dependent 3',5'-cyclic nucleotide phosphodiesterase 1C) down-regulates the quantity of [this small molecule] by chemical modification.
  Evidence (PMID 22014080; Homo sapiens): PDE1A and PDE1B preferentially hydrolyse cGMP, whereas PDE1C hydrolyses cAMP and cGMP with similar Km values

Regulated entity: 3',5'-cyclic AMP
Identifier: CHEBI:17489